LRP6 (low density lipoprotein receptor-related protein 6)
Signalling relations curated in SPIKE. Organism: Homo sapiens.

- Member of: LRP5/6 (family)
- Upstream: DKK1 inhibits (-) LRP6 by physical interaction [Zorn 2001, PMID 11516963]
- Upstream: GSK3A activates (+) LRP6 by phosphorylation [Niehrs 2010, PMID 20229235] [Tamai 2004, PMID 14731402]
- Upstream: CK1 activates (+) LRP6 by phosphorylation [Niehrs 2010, PMID 20229235]
- Upstream: PKA (PRKA) activates (+) LRP6 by phosphorylation [Wan 2008, PMID 18981475] [Niehrs 2010, PMID 20229235]
- Upstream: DKKs inhibits (-) LRP6 by physical interaction [Kawano 2003, PMID 12775774]
- Downstream: LRP6 inhibits (-) the regulation of CTNNB1 by GSK3B by physical interaction, acting on GSK3B [Piao 2008, PMID 19107203]
- Downstream: LRP6 inhibits (-) GSK3B by physical interaction [Del Valle-Perez 2011, PMID 21606194]
- Interacts with: FZD8 [PMID 11448771]; WNT1 [PMID 10557084]; ANTXR2 (Y2H) [PMID 17145710]; LRP6 [PMID 12897152]; LRP6 [PMID 12897152]; WNT3A [PMID 12897152]; FZD1 [PMID 14739301]; ANTXR1 (Y2H) [PMID 17145710]; AXIN1 [PMID 12897152]